AVT4 (SGD:S000005045)
Organism: Saccharomyces cerevisiae S288C
Type: Gene Ontology causal activity model

Annotated activities:
- AVT4 has L-glutamine transmembrane transporter activity [genetic interaction: PMID 11274162]
- AVT4 has L-isoleucine transmembrane transporter activity [genetic interaction: PMID 11274162]
- AVT4 has L-tyrosine transmembrane transporter activity [genetic interaction: PMID 11274162]
- AVT4 acts in amino acid transmembrane export from vacuole [genetic interaction: PMID 11274162]
Other statements:
- AVT4 (located in fungal-type vacuole membrane) [mutant phenotype: PMID 11274162]
- AVT4 (located in fungal-type vacuole) [direct assay: PMID 11274162]
- AVT4 (located in vacuole-mitochondrion membrane contact site) [direct assay: PMID 25026036]